Pathway figure: Ca2+-dependent glutamate release from astrocytes utilizes a  vesicular, exocytotic pathway
Paper: Pathological Role for Exocytotic Glutamate Release from Astrocytes in Hepatic Encephalopathy. Vedrana Montana, et al. Curr Neuropharmacol. 2014 Jul;12(4):324-333. PMC4207072, F1

Caption: Ca2+-dependent glutamate release from astrocytes utilizes a vesicular, exocytotic pathway. Astrocytes express protein machinery necessary to execute exocytotic release of glutamate: the SNARE proteins synaptobrevin 2(Sb2)/cellubrevin (Cb), syntaxin 1, and SNAP23, along with vesicle filling proteins vesicular glutamate transporters (VGLUTs) isoforms 1-3 and vacuolar-type H+-ATPase (V-ATPase). Glutamate (Glu) can be synthesized in astrocytes de novo from pyruvate entry into the tricarboxylic acid cycle in mitochondria (mito) via pyruvate carboxylase (PC); glucose is broken down to pyruvate in the cytosol. Glutamate is converted from the cycle intermediate, α-ketoglutarate (α-KG), usually by transamination of aspartate via mitochondrial aspartate aminotransferase (AST). The synthesized glutamate once in the cytosol can then be converted to glutamine (Gln) by glutamine synthetase (GS), or transported into vesicles via vesicular glutamate transporters (VGLUTs). Glutamate dehydrogenase (GDH) normally generates α-KG by oxidative deamination. Drawing is not to scale. For simplicity syntaxin is shown truncated with its molecule portion N-terminal to the SNARE domain missing.
